Reactions recorded in ECMDB (Escherichia coli K-12 MG1655)

(S)-4-Amino-5-oxopentanoate <=> 5-Aminolevulinic acid
Adenosine triphosphate + L-Leucine + tRNA(Leu) <=> Adenosine monophosphate + Pyrophosphate + L-Leucyl-tRNA
L-Glutamic-gamma-semialdehyde + Phosphate + NADP <=> L-Glutamic acid 5-phosphate + NADPH + Hydrogen ion
Ethanolamine <=> Acetaldehyde + Ammonia
Dimethylallylpyrophosphate + Isopentenyl pyrophosphate => Geranyl-PP + Pyrophosphate
D-Glyceraldehyde 3-phosphate + Hydrogen ion + Pyruvic acid <=> Carbon dioxide + 1-Deoxy-D-xylulose 5-phosphate
Phosphatidylglycerophosphate + Water <=> PG(16:0/16:0) + Phosphate
D-Ribulose 5-phosphate <=> 3,4-Dihydroxy-2-butanone-4-P + Formic acid + Hydrogen ion
5-Amino-6-(5'-phosphoribosylamino)uracil + Hydrogen ion + NADPH => 5-Amino-6-(5'-phosphoribitylamino)uracil + NADP
Penicillin + Water <=> Penicilloic acid
Adenosine triphosphate + tRNA(Tyr) + L-Tyrosine <=> Adenosine monophosphate + Pyrophosphate + L-Tyrosyl-tRNA(Tyr)
2 D-Alanine + Adenosine triphosphate <=> ADP + D-Alanyl-D-alanine + Hydrogen ion + Phosphate
Adenosine triphosphate + RNA <=> Pyrophosphate
2 Hydrogen ion + 2 superoxide <=> Oxygen + Hydrogen peroxide
Guanosine triphosphate + Water => Guanosine monophosphate + Hydrogen ion + Pyrophosphate
Water + UDP-3-O-(3-Hydroxymyristoyl)-N-acetylglucosamine <=> Acetic acid + UDP-3-O-(3-Hydroxytetradecanoyl)-D-glucosamine
L-Alanine + Adenosine triphosphate + UDP-N-Acetylmuraminate <=> ADP + Hydrogen ion + Phosphate + UDP-N-Acetylmuramoyl-L-alanine
Adenosine triphosphate + D-Glutamic acid + UDP-N-Acetylmuramoyl-L-alanine <=> ADP + Hydrogen ion + Phosphate + UDP-N-Acetylmuramoyl-L-alanyl-D-glutamate
Water + PA(16:0/16:0) => 1,2-Diacyl-sn-glycerol (ditetradecanoyl, n-C14:0) + Phosphate (PMID 21988831)
D-Alanyl-D-alanine + Adenosine triphosphate + UDP-N-Acetylmuramoyl-L-alanyl-D-glutamyl-meso-2,6-diaminoheptanedioate => ADP + Hydrogen ion + Phosphate + UDP-N-Acetylmuramoyl-L-alanyl-D-glutamyl-6-carboxy-L-lysyl-D-alanyl-D-alanine
Adenosine triphosphate + UDP-N-Acetylmuramoyl-L-alanyl-D-glutamate + Meso-2,6-Diaminoheptanedioate <=> ADP + Phosphate + UDP-N-Acetylmuramoyl-L-alanyl-D-glutamyl-meso-2,6-diaminoheptanedioate
Adenosine triphosphate + tRNA(Trp) + L-Tryptophan <=> Adenosine monophosphate + Pyrophosphate + L-Tryptophanyl-tRNA(Trp)
Adenosine triphosphate + Sulfate <=> Pyrophosphate + Adenosine phosphosulfate
Adenosine triphosphate + Phosphoribosyl pyrophosphate <=> Pyrophosphate + Phosphoribosyl-ATP
D-Arabinose 5-phosphate <=> D-Ribulose 5-phosphate
Galactitol + Protein N(pi)-phospho-L-histidine <=> Galactitol 1-phosphate + Protein histidine
2 Hydrogen ion + Phosphoribosyl pyrophosphate + Quinolinic acid <=> Carbon dioxide + Nicotinamide ribotide + Pyrophosphate
NADH + Hydrogen ion + Acceptor <=> NAD + Reduced acceptor
Adenosine triphosphate + L-Isoleucine + tRNA(Ile) <=> Adenosine monophosphate + L-Isoleucyl-tRNA(Ile) + Pyrophosphate
Adenosine triphosphate + L-Glutamate <=> ADP + L-Glutamic acid 5-phosphate
Adenosine triphosphate + RNA 3'-terminal-phosphate <=> Adenosine monophosphate + Pyrophosphate + RNA terminal-2',3'-cyclic-phosphate
Phosphoribosyl pyrophosphate + Uracil <=> Pyrophosphate + Uridine 5'-monophosphate
4-(Cytidine 5'-diphospho)-2-C-methyl-D-erythritol + Adenosine triphosphate <=> 2-Phospho-4-(cytidine 5'-diphospho)-2-C-methyl-D-erythritol + ADP + Hydrogen ion
N-Substituted aminoacyl-tRNA + Water <=> N-Substituted amino acid + tRNA
Acetyl-CoA + Ribosomal-protein L-alanine <=> Coenzyme A + Ribosomal-protein N-acetyl-L-alanine
2-Dehydropantoate + Hydrogen ion + NADPH <=> NADP + (R)-Pantoate
2-Ketobutyric acid + Hydrogen ion + Pyruvic acid => 2-Aceto-2-hydroxy-butyrate + Carbon dioxide
2-Acetolactate + Carbon dioxide <=> 2 Pyruvic acid
Hydrogen ion + Orotidylic acid <=> Carbon dioxide + Uridine 5'-monophosphate (R00965; PMID 22102590, 21988831)
alpha-Ketoglutarate + L-Alanine <=> L-Glutamate + Pyruvic acid
Adenosine triphosphate + RNA <=> Pyrophosphate
beta-Alanine + Adenosine triphosphate + (R)-Pantoate <=> Adenosine monophosphate + Hydrogen ion + Pantothenic acid + Pyrophosphate
Glucose 6-phosphate + Alpha-D-glucose 6-phosphate <=> beta-D-Glucose 6-phosphate
Dihydroxyacetone phosphate <=> D-Glyceraldehyde 3-phosphate
6-Hydroxymethyl dihydropterin + p-Aminobenzoic acid <=> 7,8-Dihydropteroic acid + Water
2 Adenosine triphosphate + L-Glutamine + Water + Hydrogen carbonate => 2 ADP + Carbamoylphosphate + L-Glutamate + 2 Hydrogen ion + Phosphate
L-Lactic acid + 2 Ferricytochrome c <=> Pyruvic acid + 2 Ferrocytochrome c + 2 Hydrogen ion
Formic acid + NAD <=> Hydrogen ion + Carbon dioxide + NADH
Formic acid + NAD <=> Hydrogen ion + Carbon dioxide + NADH
But-2-enoyl-[acyl-carrier protein] + Hydrogen ion + NADH => Butyryl-ACP (n-C4:0ACP) + NAD (PMID 21988831)
Water + Inosinic acid <=> Phosphoribosyl formamidocarboxamide
Hydrogen ion + Malonic semialdehyde + NADPH => 3-Hydroxypropanoate + NADP
Nicotinamide ribotide + Pyrophosphate + Adenosine triphosphate + Water <=> Nicotinic acid + Phosphoribosyl pyrophosphate + ADP + Phosphate
Dimethylallylpyrophosphate + tRNA <=> Pyrophosphate + tRNA containing 6-isopentenyladenosine
Hydrogen ion + PS(16:0/16:0) <=> Carbon dioxide + PE(14:0/14:0)
4-Amino-5-hydroxymethyl-2-methylpyrimidine + S-Adenosylmethionine <=> 5-Aminoimidazole ribonucleotide + 4-Amino-2-methyl-5-phosphomethylpyrimidine + 5'-Deoxyadenosine + L-Methionine + Formic acid + CO
Adenosine triphosphate + D-Glycero-D-manno-heptose 1-phosphate + Hydrogen ion => ADP-D-Glycero-D-manno-heptose + Pyrophosphate
alpha-Ketoglutarate + L-Phenylalanine <=> L-Glutamate + Phenylpyruvic acid
Pyruvic acid + Enzyme N6-(lipoyl)lysine <=> [Dihydrolipoyllysine-residue acetyltransferase] S-acetyldihydrolipoyllysine + Carbon dioxide
But-2-enoyl-[acyl-carrier protein] + Hydrogen ion + NADPH => Butyryl-ACP (n-C4:0ACP) + NADP (PMID 21988831)